Mir325 (MGI:MGI:3619336)
GO-CAM causal activity model. Organism: Mus musculus.

Annotated activities:
- Mir325 acts causally upstream of or within cellular response to leukemia inhibitory factor [PMID 20439489]